1-Butanol
Cricetulus griseus, Comparative Toxicogenomics Database, MeSH D020001

Interactions in context:
- 1-Butanol inhibits the reaction [Phenylephrine results in increased phosphorylation of and results in increased activity of MAPK1 protein] (PMID 17461971)
- 1-Butanol inhibits the reaction [Phenylephrine results in increased phosphorylation of and results in increased activity of MAPK3 protein] (PMID 17461971)
- 1-Butanol inhibits the reaction [Phenylephrine results in increased activity of MMP9 protein] (PMID 18539131)
